# profilin
KEGG ortholog K05759
Symbol: PFN

## Pathways
- MAPK signaling pathway - fly (map04013)
- Rap1 signaling pathway (map04015)
- Regulation of actin cytoskeleton (map04810)
- Amyotrophic lateral sclerosis (map05014)
- Shigellosis (map05131)
- Salmonella infection (map05132)

## Diseases
- Amyotrophic lateral sclerosis (ALS) (H00058)
- Paget disease of bone (H00437)

## Functional classification
- KEGG Orthology (KO) > Brite Hierarchies > Protein families: genetic information processing > Membrane trafficking
- KEGG Orthology (KO) > Brite Hierarchies > Protein families: signaling and cellular processes > Cytoskeleton proteins
- KEGG Orthology (KO) > Brite Hierarchies > Protein families: signaling and cellular processes > Exosome
- Membrane trafficking > Others > Actin-binding proteins > Others
- Cytoskeleton proteins > Eukaryotic cytoskeleton proteins > Actin filaments / Microfilaments > Actin-binding proteins > Profilin
- Exosome > Exosomal proteins > Proteins found in most exosomes

## Genes in model organisms
- Homo sapiens (human): PFN3, PFN4, PFN1, PFN2
- Mus musculus (house mouse): Pfn5, Pfn1, Pfn2, Pfn4, Pfn3
- Drosophila melanogaster (fruit fly): chic
- Caenorhabditis elegans (nematode): pfn-2, pfn-3, pfn-1
- Saccharomyces cerevisiae (budding yeast): PFY1
- Arabidopsis thaliana (thale cress): PRF1, PRF5, PRF4, PFN2, PRF3
- Rattus norvegicus (rat): 102551431, Mk1, Pfn4, Pfn1, Pfn3, Pfn2
- Danio rerio (zebrafish): pfn2a, pfn2b, pfn4, pfn1
- Schizosaccharomyces pombe (fission yeast): cdc3
- Oryza sativa japonica (Japanese rice): 4340155, 4348316

## References
- Kwiatkowski DJ and Bruns GA. Human profilin. Molecular cloning, sequence comparison, and chromosomal analysis. J Biol Chem 263:5910-5 (1988) PMID:3356709
- Shao J et al. Phosphorylation of profilin by ROCK1 regulates polyglutamine aggregation. Mol Cell Biol 28:5196-208 (2008) doi:10.1128/MCB.00079-08
